Type: protein
Organism: Homo sapiens

Curated causal relations that act on it:
MITF (Microphthalmia-associated transcription factor) increases the expression of [this protein] by transcriptional regulation (indirect).
  Evidence (PMID 22371403; Homo sapiens, melanocyte): MITF transcription factor regulates melanogenesis by activation of tyrosinase, TRP1 and TRP2 transcription.

Regulated entity: TYRP1
Identifier: P17643
Protein name: 5,6-dihydroxyindole-2-carboxylic acid oxidase